MAST2 (microtubule associated serine/threonine kinase 2)
Signalling relations curated in SPIKE. Organism: Homo sapiens.

- Interacts with: CDHR2 (Y2H) [PMID 12117771]; GCN1 (IP) [PMID 17353931]; SLC9A3 (Y2H) [PMID 16159897]; STK36 (Y2H) [PMID 12421765]